Pathway figure: JAK/STAT Molecular Pathway in Vascular Remodeling Associated with Pulmonary Hypertension
Paper: The Role of JAK/STAT Molecular Pathway in Vascular Remodeling Associated with Pulmonary Hypertension. Inés Roger, et al. Int J Mol Sci. 2021 May;22(9):4980. PMC8124199, F2
Text mining of the figure suggests these Homo sapiens genes: JAK1, JAK2, STAT3, TYK2, STAT1
Text mining of the figure suggests these Mus musculus genes: Jak1, Jak2, Stat3, Tyk2, Stat1

Caption: The different activators of JAK/STAT that play an important role in the pathophysiology of PH. (A) The binding of the cytokine (IL-6 or IL-11) to its unique receptor (IL-6R or IL-11R) triggers the homodimerization of GP130. This results in the phosphorylation of JAK1, JAK2, and Tyk2, which phosphorylate intracellular tyrosine residues that serve as docking sites for STAT3 in PH. (B) ET1 and Ang II exert their action through the activation of receptors that belong to a large family of transmembrane guanine nucleotide-binding protein-coupled receptors (GPCRs). JAK and STAT are constitutively expressed and directly coupled to this receptor. The binding of ETI/Ang II induces the phosphorylation of tyrosine in the JAK2 kinases, which in turn activates STAT1 and STAT3. In addition, ET-1 can stimulate the activity of PKC δ, which phosphorylates STAT3. (C) VEGFR and PDGFR are tyrosine kinase receptors. Ligand binding induces receptor dimerization (homo- or heterodimers) and the activation of the kinase domain. The activation of STAT1 and STAT3 can be mediated by JAK or TYK2 (the JAK-dependent pathway) or through the intrinsic tyrosine kinase activity of growth factor receptors (the JAK-independent pathway). (D) Stimulation with TGFβ induces the phosphorylation of JAK2 and thereby activates STAT3, but the exact mechanism is still unknown. Activated STAT1 and STAT3 translocate to the nucleus, where they bind to cis-inducing elements and promote the transcription of early growth response genes, which leads to proliferation, angiogenesis, vasoconstriction, inflammation, and resistance to apoptosis, triggering PH. Abbreviations: Ang II: angiotensin II; ET1: endothelin 1; IL-6: interleukin 6; IL-11: interleukin 11; JAK: Janus kinase; PDGF: platelet-derived growth factor; PKC δ: protein kinase Cδ; STAT3: signal transducer and activator of transcription 3; TGFβ: transforming growth factor-beta; VEGF: vascular endothelial growth factor. Created with BioRender.
